Candidate Homo sapiens genes, from OCR of the figure and alias matching: COX5A, COX4I1, COX4I2, COX6A2, COX6B1, COX5B, COX6B2, COX17, COX8A, COX7A1, COX6A1, COX8C, COX7B2, COX10, COX7A2, COX15, COX7B, COX11

Caption: Metabolic pathway of M. capsulatus (Bath).
Paper: Structure and Protein–Protein Interactions of Methanol Dehydrogenase from Methylococcus capsulatus (Bath). Megen A. Culpepper, et al. Biochemistry. 2014 Oct 7;53(39):6211-6219. PMC4188263, Figure 1
Pathway figure: Metabolic pathway of M
